Organism: Pseudomonas aeruginosa PAO1
Location: Cytoplasmic
General function: regulation of transcription, DNA-templated, regulation of nitrogen utilization, phosphorelay signal transduction system
Specific function: DNA binding, sequence-specific DNA binding, phosphorelay response regulator activity, ATP binding

Protein: two-component response regulator NtrC NR(I) (ntrC, PA5125)